Organism: Hahella chejuensis (strain KCTC 2396)

Sub-pathway: L-histidine from 5-phospho-alpha-D-ribose 1-diphosphate
Step 1 of 9: ATP phosphoribosyltransferase, gene hisG (HCH_05306), UniProt Q2SBJ5, EC 2.4.2.17
  1-(5-phospho-beta-D-ribosyl)-ATP + diphosphate = 5-phospho-alpha-D-ribose 1-diphosphate + ATP [RHEA:18473]
  Location: Cytoplasm
  Evidence for the pathway: by sequence model
Step 1 of 9: ATP phosphoribosyltransferase regulatory subunit, gene hisZ (HCH_05378), UniProt Q2SBC7
  Location: Cytoplasm
  Function: Required for the first step of histidine biosynthesis. May allow the feedback regulation of ATP phosphoribosyltransferase activity by histidine.
  Evidence for the pathway: by sequence model
Step 2 of 9: Phosphoribosyl-ATP pyrophosphatase, gene hisE (HCH_01078), UniProt Q2SN16, EC 3.6.1.31
  1-(5-phospho-beta-D-ribosyl)-ATP + H2O = 1-(5-phospho-beta-D-ribosyl)-5'-AMP + diphosphate + H(+) [RHEA:22828]
  Location: Cytoplasm
  Evidence for the pathway: by sequence model
Step 4 of 9: 1-(5-phosphoribosyl)-5-[(5-phosphoribosylamino)methylideneamino] imidazole-4-carboxamide isomerase, gene hisA (HCH_01346), UniProt Q2SMB3, EC 5.3.1.16
  1-(5-phospho-beta-D-ribosyl)-5-[(5-phospho-beta-D-ribosylamino)methylideneamino]imidazole-4-carboxamide = 5-[(5-phospho-1-deoxy-D-ribulos-1-ylimino)methylamino]-1-(5-phospho-beta-D-ribosyl)imidazole-4-carboxamide [RHEA:15469]
  Location: Cytoplasm
  Evidence for the pathway: by sequence model
Step 5 of 9: Imidazole glycerol phosphate synthase subunit HisF, gene hisF (HCH_01347), UniProt Q2SMB2, EC 4.3.2.10
  5-[(5-phospho-1-deoxy-D-ribulos-1-ylimino)methylamino]-1-(5-phospho-beta-D-ribosyl)imidazole-4-carboxamide + L-glutamine = D-erythro-1-(imidazol-4-yl)glycerol 3-phosphate + 5-amino-1-(5-phospho-beta-D-ribosyl)imidazole-4-carboxamide + L-glutamate + H(+) [RHEA:24793]
  Location: Cytoplasm
  Function: IGPS catalyzes the conversion of PRFAR and glutamine to IGP, AICAR and glutamate. The HisF subunit catalyzes the cyclization activity that produces IGP and AICAR from PRFAR using the ammonia provided by the HisH subunit.
  Evidence for the pathway: by sequence model
Step 6 of 9: Imidazoleglycerol-phosphate dehydratase, gene hisB (HCH_01342), UniProt Q2SMB5, EC 4.2.1.19
  D-erythro-1-(imidazol-4-yl)glycerol 3-phosphate = 3-(imidazol-4-yl)-2-oxopropyl phosphate + H2O [RHEA:11040]
  Location: Cytoplasm
  Evidence for the pathway: by sequence model
Step 7 of 9: Histidinol-phosphate aminotransferase, gene hisC (HCH_05304), UniProt Q2SBJ7, EC 2.6.1.9
  L-histidinol phosphate + 2-oxoglutarate = 3-(imidazol-4-yl)-2-oxopropyl phosphate + L-glutamate [RHEA:23744]
  Cofactors: pyridoxal 5'-phosphate
  Evidence for the pathway: by sequence model

Pathway: L-histidine biosynthesis (amino-acid biosynthesis) in Hahella chejuensis (strain KCTC 2396).
